Caption: An illustration of the mechanism GTPs adopt to prevent photocarcinogenesis via targeting miR-29s-mediated DNA hypermethylation. Exposure to UVB radiation diminishes the expression levels of miR-29s and leads to activation of DNMTs and promotes DNA hypermethylation, resulting in the silencing of tumor suppressor genes and contributing to tumor growth. GTPs treatment blocks the UVB-induced damage and restores the expression of miR-29s to stop DNA hypermethylation through inhibition of DNMTs. As a parallel mechanism, GTPs treatment activates TET enzymes and converts existing 5mC into 5-hmC followed by 5fC and 5caC to promote DNA demethylation, which leads to growth inhibition by reactivation of silenced tumor suppressors. Red arrows indicate the UVB radiation-regulated pathway while green arrows show the GTPs-regulated pathway. DNMT, DNA methyltransferases; TET, ten-eleven-translocation; TDG, thymine DNA glycosylase. Parts of the figure were obtained from Servier Medical Arts, freely available at https://smart.servier.com.
Paper: Regular Intake of Green Tea Polyphenols Suppresses the Development of Nonmelanoma Skin Cancer through miR-29-Mediated Epigenetic Modifications. Vikash Kansal, et al. J Clin Med. 2022 Jan;11(2):398. PMC8777720, F7
Pathway figure: Regular Intake of Green Tea Polyphenols Suppresses the Development of Nonmelanoma Skin Cancer through miR-29-Mediated Epigenetic Modifications
